DNA-directed RNA polymerase III subunit RPC10 (gene POLR3K, UniProt Q9Y2Y1, HMDBP00761); also called DNA-directed RNA polymerase III subunit K, HsC11p, RNA polymerase III 12.5 kDa subunit, RNA polymerase III subunit C10, RNA polymerase III subunit C11, RPC11, RPC12.5, hRPC11

Organism: Homo sapiens
Location: Nucleus
General function: Involved in DNA binding
Specific function: DNA-dependent RNA polymerase catalyzes the transcription of DNA into RNA using the four ribonucleoside triphosphates as substrates. Component of RNA polymerase III which synthesizes small RNAs, such as 5S rRNA and tRNAs. Plays a key role in sensing and limiting infection by intracellular bacteria and DNA viruses. Acts as nuclear and cytosolic DNA sensor involved in innate immune response. Can sense non-self dsDNA that serves as template for transcription into dsRNA. The non-self RNA polymerase III transcripts, such as Epstein-Barr virus-encoded RNAs (EBERs) induce type I interferon and NF- Kappa-B through the RIG-I pathway (By similarity).
Domains: RNA_POL_M_15KD (PF02150), TFIIS_C (PF01096)

Reactions
reaction R00435 (experimental data)
reaction R00441 (experimental data)
reaction R00442 (experimental data)
reaction R00443 (experimental data)

Pathways
Cytosolic DNA-sensing pathway (map04623); Epstein-Barr virus infection (map05169); Purine metabolism (map00230); Pyrimidine metabolism (map00240); RNA polymerase (map03020)

Associated metabolites
Cytidine triphosphate; Pyrophosphate; Uridine triphosphate; Adenosine triphosphate; Guanosine triphosphate; Phosphate

Gene Ontology
Biological process: defense response to virus; innate immune response; termination of RNA polymerase III transcription; transcription elongation from RNA polymerase III promoter
Cellular component: DNA-directed RNA polymerase III complex
Function: transcription regulator activity; cation binding; transferase activity, transferring phosphorus-containing groups; transferase activity; zinc ion binding; transition metal ion binding; catalytic activity; binding; metal ion binding; ion binding; dna-directed rna polymerase activity; rna polymerase activity; nucleotidyltransferase activity; nucleic acid binding; dna binding
Molecular function: DNA-directed RNA polymerase activity; DNA binding; metal ion binding; zinc ion binding
Process: cellular macromolecule biosynthetic process; transcription; metabolic process; macromolecule biosynthetic process; biological regulation; regulation of biological process; regulation of metabolic process; regulation of macromolecule metabolic process; regulation of gene expression; regulation of transcription; biosynthetic process

References
PMID 15489334, PMID 15616553, PMID 11157797, PMID 12391170, PMID 19631370, PMID 19609254, PMID 9869639, PMID 10079944, PMID 16728641